MNXR144414: reaction in the MetaNetX namespace

Reaction: N-[(R)-3-Hydroxybutyryl]-L-glutamyl-L-leucyl-D-leucyl-L-valyl-L-aspartyl-D-leucyl-L-leucyl-N-acetylcysteamine thioester = N-acetylcysteamine + surfactin C + H2O
Not balanced or not checked.
Compounds:
- N-[(R)-3-Hydroxybutyryl]-L-glutamyl-L-leucyl-D-leucyl-L-valyl-L-aspartyl-D-leucyl-L-leucyl-N-acetylcysteamine thioester (MNXM164933; sabiorkM:29449)
- N-acetylcysteamine (MNXM63546; chebi:74410), C4H9NOS, charge 0, SMILES CC(=O)NCCS
- surfactin C (MNXM730102; chebi:71978), C53H93N7O13, charge 0, SMILES CC(C)CCCCCCCCC[C@@H]1CC(=O)N[C@@H](CCC(=O)O)C(=O)N[C@@H](CC(C)C)C(=O)N[C@H](CC(C)C)C(=O)N[C@@H](C(C)C)C(=O)N[C@@H](CC(=O)O)C(=O)N[C@H](CC(C)C)C(=O)N[C@@H](CC(C)C)C(=O)O1
- H2O (WATER; mnx:WATER), H2O, charge 0, SMILES [H]O[H]
EC numbers: 3.1.2

The same reaction in each source database:
- SABIO-RK 13807: N-[(R)-3-Hydroxybutyryl]-L-glutamyl-L-leucyl-D-leucyl-L-valyl-L-aspartyl-D-leucyl-L-leucyl-N-acetylcysteamine thioester = H2O + Surfactin + N-Acetylcysteamine
